Organism: Homo sapiens
Source: miRTarBase
Content: experimentally tested microRNA to target interactions; genes are those of the organism named

Weak evidence from HITS-CLIP, PMID 19536157 (1):
- TGFA (transforming growth factor alpha)

Weak evidence from HITS-CLIP, PMID 23313552 (1):
INSIG1

Weak evidence from HITS-CLIP, PMID 23824327 (3):
- URGCP-MRPS24 (URGCP-MRPS24 readthrough)
- ZBTB3 (zinc finger and BTB domain containing 3)
- ZNF556 (zinc finger protein 556)

Weak evidence from HITS-CLIP, PMID 24906430 (1):
CACNA1A

Weak evidence from PAR-CLIP, PMID 20371350 (1):
- NFIX (nuclear factor I X)

Weak evidence from PAR-CLIP, PMID 23446348 (2):
INKA2, SCIN

Weak evidence from PAR-CLIP, PMID 23592263 (6):
- AQP2 (aquaporin 2)
- ATG9A (autophagy related 9A)
- ELL2 (elongation factor for RNA polymerase II 2)
- FN3KRP (fructosamine 3 kinase related protein)
- RXRA (retinoid X receptor alpha)
- SLC7A5 (solute carrier family 7 member 5)

Weak evidence from PAR-CLIP, PMID 26701625 (9):
- SENP2 (SUMO specific peptidase 2)
- CDR2L (cerebellar degeneration related protein 2 like)
- SPECC1L (sperm antigen with calponin homology and coiled-coil domains 1 like)
- PXN (paxillin)
- HDLBP (high density lipoprotein binding protein)
- PTMA (prothymosin alpha)
- MLLT1 (MLLT1 super elongation complex subunit)
- MAFK (MAF bZIP transcription factor K)
- SH3BGRL3 (SH3 domain binding glutamate rich protein like 3)

microRNA: hsa-miR-4734
